Organism: Homo sapiens

Regulation collected from pathway and interaction resources:
FLT1 (Vascular endothelial growth factor receptor 1) acts on [this gene product] [CellCall, CellPhoneDB, DIP, HINT, HPRD, IntAct, Lit-BM-17, PhosphoPoint, SPIKE, Wang; PMID 8700872, 11069911, 14684734, 20660291, 9452434, 17145710]
Signalling regulators without a cited paper, each activates [this gene product]: BMP2, EPAS1, ETS1, FOS, HIF1A, JUN, MYC, NFKB1, RELA, STAT1, STAT3 [Wang]
MTF1 (Metal regulatory transcription factor 1) induces transcription of [this gene product] [ExTRI, TRRUST, DoRothEA confidence D; PMID 11289150, 19022893, 19956853]
AR (Androgen receptor) regulates transcription of [this gene product] [HTRIdb; PMID 20610535]
FOXD1 (Forkhead box protein D1) induces transcription of [this gene product] [ExTRI, GOA, NTNU.Curated; PMID 13678594]
GCM1 (Chorion-specific transcription factor GCMa) induces transcription of [this gene product] [ExTRI, GEREDB, TRRUST, DoRothEA confidence D; PMID 18160678]
STAT3 (Signal transducer and activator of transcription 3) represses transcription of [this gene product] [ExTRI, KEGG, NTNU.Curated, TRRUST, DoRothEA confidence A; PMID 23042533]
Transcription factors without a cited paper, each regulates transcription of [this gene product]: ETS1 [KEGG, ReMap, DoRothEA confidence B]
Binding partners, no direction known: [this gene product] [BioGRID, DIP, HINT, HPRD; PMID 1924389, 8621715, 10919072, 11069911, 14684734, 9111514]

Intercellular roles and location: adhesion, cell adhesion, extracellular, intracellular, ligand, plasma membrane, secreted

Target: PGF
Identifier: P49763
Protein name: Placenta growth factor